Scmh1: innate immunity interactions
Curated in InnateDB. Organism: Mus musculus.

Sox2 physically associates with Scmh1 gene (physical association; Scmh1 DNA). chromatin immunoprecipitation assay, squamous epithelial cell, squamous cell carcinoma cell, PMID 24909994